# LMA1 complex, TRX2 variant
Organism: Saccharomyces cerevisiae S288C
Complex Portal accession: CPX-1279
Also called: Low molecular weight activity complex
Assembly: Heteropentamer

Required for the trafficking of yeast vacuoles, such as homotypic vacuole and ER-derived COPII vesicle fusion with the Golgi. Acts synergistically with SEC18 to support vacuole fusion and acts in an early stage of the vacuole inheritance reaction. The reduction-oxidation activity of thioredoxin does not appear to be required for this function.

Gene Ontology: vacuole fusion, non-autophagic (GO:0042144); fungal-type vacuole (GO:0000324); cytoplasm (GO:0005737); membrane fusion priming complex (GO:0120124)

Components:
PBI2 (Protease B inhibitor 2, UniProt P0CT04)
TRX2 (Thioredoxin-2, UniProt P22803)

Evidence: biological system reconstruction evidence based on inference from background scientific knowledge used in manual assertion (ECO:0005547)
References: PMID 12914955